Sirt6 deficiency contributes to mitochondrial fission and oxidative damage in podocytes via ROCK1‐Drp1 signalling pathway
Sirt6 deficiency contributes to mitochondrial fission and oxidative damage in podocytes via ROCK1‐Drp1 signalling pathway. Zhaowei Chen, et al. Cell Prolif. 2022 Oct;55(10):e13296. PMC9528772, F8

Schematic of the molecular action proposed in this study. Schematic of the molecular action proposed in this study. Schematic depicting that the decreased sirt6 expression caused by Ang II promotes mitochondrial fission and podocyte injury through ROCK1‐Drp1 signalling. Reduced SIRT6 levels lead to increased levels of ROCK1, thereby enhancing Drp1 phosphorylation at the Ser637 site. Drp1 phosphorylation ultimately results in podocyte injury by inducing mitochondrial fission and apoptosis

Text mining of the figure suggests these Homo sapiens genes: SIRT6, ROCK1, ADD1
Text mining of the figure suggests these Mus musculus genes: Sirt6, Rock1, Add1, Ps
